the information processing pathway at the ifn beta enhancer

Organism: Homo sapiens
Source: BioCarta (as imported by the Pathway Interaction Database) pcafpathway

Outcomes:
- histone acetylation: positive regulators: RELA/p50/ATF-2/IRF/c-JUN/HMG1/PCAF

Steps (the source gives no order; links and order are inferred where one step's product is used by another):

Reaction 1: Complex assembly
ATF-2 (ATF2) + c-JUN + NF-kappa-B {form 2} + HMG1 (HMGB1) + IRF -> RELA/p50/ATF-2/IRF/c-JUN/HMG1
Location: nucleus
Positive regulators: the process initiation of viral infection
Where:
  NF-kappa-B {form 2} = complex of p50, RELA
  IRF = any of IRF-5 (IRF5), IRF-1 (IRF1), IRF-3 (IRF3), IRF-6 (IRF6), IRF-7 (IRF7), IRF-4 (IRF4), IRF-2 (IRF2)
  RELA/p50/ATF-2/IRF/c-JUN/HMG1 = complex of RELA, c-JUN, IRF, p50, HMG1 (HMGB1), ATF-2 (ATF2)
Next: step 2

Reaction 2: Complex assembly
RELA/p50/ATF-2/IRF/c-JUN/HMG1 + PCAF (KAT2B) -> RELA/p50/ATF-2/IRF/c-JUN/HMG1/PCAF
Location: nucleus
Where:
  RELA/p50/ATF-2/IRF/c-JUN/HMG1/PCAF = complex of RELA, PCAF (KAT2B), c-JUN, IRF, p50, HMG1 (HMGB1), ATF-2 (ATF2)
Next: step 3, histone acetylation

Reaction 3: Complex assembly
histone acetyltransferase (CREBBP) + RELA/p50/ATF-2/IRF/c-JUN/HMG1/PCAF -> RELA/p50/ATF-2/IRF/c-JUN/HMG1/PCAF/CBP
Location: nucleus
Positive regulators: the process histone acetylation
Where:
  RELA/p50/ATF-2/IRF/c-JUN/HMG1/PCAF/CBP = complex of RELA, PCAF (KAT2B), c-JUN, IRF, p50, HMG1 (HMGB1), histone acetyltransferase (CREBBP), ATF-2 (ATF2)
Next: step 4

Reaction 4: Complex assembly
hSWI/SNF + RELA/p50/ATF-2/IRF/c-JUN/HMG1/PCAF/CBP -> RELA/p50/ATF-2/IRF/c-JUN/HMG1/PCAF/CBP/hSWI/SNF
Location: nucleus
Where:
  hSWI/SNF = complex of BAF170 (SMARCC2), BAF47 (SMARCB1), BAF155 (SMARCC1), beta-actin (ACTB), BAF250 (ARID1A), BRG1 (SMARCA4), BAF60a (SMARCD1), BAF57 (SMARCE1)
  RELA/p50/ATF-2/IRF/c-JUN/HMG1/PCAF/CBP/hSWI/SNF = complex of BAF170 (SMARCC2), BAF47 (SMARCB1), BAF250 (ARID1A), BAF57 (SMARCE1), RELA, PCAF (KAT2B), c-JUN, IRF, p50, BAF155 (SMARCC1), HMG1 (HMGB1), BRG1 (SMARCA4), BAF60a (SMARCD1), histone acetyltransferase (CREBBP), beta-actin (ACTB), ATF-2 (ATF2)
Next: step 5

Reaction 5: Complex assembly
RELA/p50/ATF-2/IRF/c-JUN/HMG1/PCAF/CBP/hSWI/SNF + TAFs/TF2A/TBP/TF2F/TF2B/TF2H/TF2E/RNA POL II -> IFN-beta nucleosome
Location: nucleus
Where:
  TAFs/TF2A/TBP/TF2F/TF2B/TF2H/TF2E/RNA POL II = complex of TF2B (GTF2B), RNA POL II (POLR2A), TF2A (GTF2A1), TAFs, TF2H (GTF3A), TBP (NR3C1), TF2E (GTF2E1), TF2F (GTF2F1)
  IFN-beta nucleosome = complex of BAF170 (SMARCC2), TF2B (GTF2B), BAF47 (SMARCB1), TAFs, BAF250 (ARID1A), BAF57 (SMARCE1), RELA, RNA POL II (POLR2A), TF2A (GTF2A1), PCAF (KAT2B), c-JUN, TF2E (GTF2E1), IRF, TF2H (GTF3A), p50, BAF155 (SMARCC1), HMG1 (HMGB1), BRG1 (SMARCA4), BAF60a (SMARCD1), histone acetyltransferase (CREBBP), TBP (NR3C1), beta-actin (ACTB), ATF-2 (ATF2), TF2F (GTF2F1)
Next: step 6

Reaction 6: Gene expression
Product: IFN-beta (IFNB1)
Positive regulators: IFN-beta nucleosome [nucleus]

Participating genes (29): ACTB, ARID1A, ATF2, CREBBP, GTF2A1, GTF2B, GTF2E1, GTF2F1, GTF3A, HMGB1, IFNB1, IRF1, IRF2, IRF3, IRF4, IRF5, IRF6, IRF7, JUN, KAT2B, NR3C1, POLR2A, RELA, SMARCA4, SMARCB1, SMARCC1, SMARCC2, SMARCD1, SMARCE1